MNXR203452: reaction in the MetaNetX namespace

Reaction: UDP (MNXM1102128) + mogroside V (MNXM1410710) + H(+) (MNXM1) = UDP-alpha-D-glucose (MNXM1364019) + siamenoside I (MNXM1410076)
Mass and charge balanced.
Compounds:
- UDP (MNXM1102128; chebi:58223), C9H11N2O12P2, charge -3, SMILES O=C1C=CN([C@@H]2O[C@H](COP(=O)([O-])OP(=O)([O-])[O-])[C@@H](O)[C@H]2O)C(=O)N1
- mogroside V (MNXM1410710; chebi:229959), C60H102O29, charge 0, SMILES C[C@H](CC[C@@H](O[C@@H]1O[C@H](CO[C@@H]2O[C@H](CO)[C@@H](O)[C@H](O)[C@H]2O)[C@@H](O)[C@H](O)[C@H]1O[C@@H]1O[C@H](CO)[C@@H](O)[C@H](O)[C@H]1O)C(C)(C)O)[C@H]1CC[C@@]2(C)[C@@H]3CC=C4[C@@H](CC[C@H](O[C@@H]5O[C@H](CO[C@@H]6O[C@H](CO)[C@@H](O)[C@H](O)[C@H]6O)[C@@H](O)[C@H](O)[C@H]5O)C4(C)C)[C@]3(C)[C@H](O)C[C@]12C
- H(+) (MNXM1; mnx:PROTON), H, charge 1, SMILES [H+]
- UDP-alpha-D-glucose (MNXM1364019; chebi:58885), C15H22N2O17P2, charge -2, SMILES O=C1C=CN([C@@H]2O[C@H](COP(=O)([O-])OP(=O)([O-])O[C@H]3O[C@H](CO)[C@@H](O)[C@H](O)[C@H]3O)[C@@H](O)[C@H]2O)C(=O)N1
- siamenoside I (MNXM1410076; chebi:228908), C54H92O24, charge 0, SMILES C[C@H](CC[C@@H](O[C@@H]1O[C@H](CO[C@@H]2O[C@H](CO)[C@@H](O)[C@H](O)[C@H]2O)[C@@H](O)[C@H](O)[C@H]1O[C@@H]1O[C@H](CO)[C@@H](O)[C@H](O)[C@H]1O)C(C)(C)O)[C@H]1CC[C@@]2(C)[C@@H]3CC=C4[C@@H](CC[C@H](O[C@@H]5O[C@H](CO)[C@@H](O)[C@H](O)[C@H]5O)C4(C)C)[C@]3(C)[C@H](O)C[C@]12C

The same reaction in each source database:
- Rhea 81879: siamenoside I + UDP-alpha-D-glucose = mogroside V + UDP + H(+)
